Category: Swyer Syndrome
Organism: Homo sapiens
Source: DisGeNet, disease

Members (9):
- CBX2, DHH, DMRT1, MAP3K1, NR0B1, NR5A1, SOX9, SRY, WT1